Relations of Homo sapiens DBNDD1 in Comparative Toxicogenomics Database, through Pathway Commons
Pathway Commons computed the links between genes from records about chemicals. Many just mean that two genes share a chemical or a treatment in the cited papers.

DBNDD1 has its expression controlled by TGFB1 [PMID 30165855].
DBNDD1 is affected by 17beta-estradiol [PMID 20106945, 30165855]; FR900359 [PMID 37730182]; N(alpha)-methyl-L-tryptophan [PMID 31054353]; O-methyleugenol [PMID 32234424]; aflatoxin B1 [PMID 20106945, 22100608]; all-trans-retinoic acid [PMID 23724009]; amiodarone [PMID 19774075]; aristolochic acid A [PMID 33212167]; benzo[a]pyrene [PMID 21632981, 23735875, 27901495, 32234424]; bis(2-chloroethyl) sulfide [PMID 25102026]; calcitriol [PMID 26485663]; cisplatin [PMID 27392435]; cyclosporin A [PMID 25562108]; perfluorooctanoic acid [PMID 36326898]; sunitinib [PMID 31533062]; temozolomide [PMID 31758290]; urethane [PMID 28818685]; valproic acid [PMID 29154799].